Compound: N-Methyl-L-amino acid
KEGG compound C03148

[Properties]
- Formula: C3H6NO2R

[Reactions]
- N-Methyl-L-amino acid + H2O + Oxygen <=> L-Amino acid + Formaldehyde + Hydrogen peroxide (R01264, EC 1.5.3.2)

[Comment]
- Generic compound in reaction hierarchy

[Cross-references]
- PubChem: 6036
